Glucocorticoid receptor (NR3C1)+Cortisol complex (Glucocorticoid receptor, NR3C1, UniProt P04150)

Organism: Homo sapiens
Cofactors: Cortisol

Reactions it takes part in
Cortisol + Glucocorticoid receptor => Glucocorticoid receptor (NR3C1)+Cortisol complex
Glucocorticoid receptor (NR3C1)+Cortisol complex => Lipoprotein lipase + Tumor necrosis factor + Adiponectin (ADIPOQ) + Resistin (RETN)